Source: MetaCyc pathway diagram

Processes:
1. a hemoglobin (a hemoglobin β subunit, a hemoglobin α subunit) + H2O => a globin fragment + ferriheme b
   catalysed by: PfAPG
2. H2O + a hemoglobin (a hemoglobin β subunit, a hemoglobin α subunit) => a globin fragment + ferriheme b
   catalysed by: PFAPD
3. a globin fragment + H2O => a large peptide (>20 AA)
   catalysed by: falcipain-3; falcipain-2'; Hap (inhibited by phenylmethanesulfonyl fluoride, pepstatin A); plasmepsin 4 (inhibited by pepstatin A); falcipain 2
4. H2O + a large peptide (>20 AA) => a small peptide
   catalysed by: falcilysin
5. a small peptide + H2O => a dipeptide
   catalysed by: dipeptidyl aminopeptidase 1
6. 2 ferriheme b => β-hematin
   catalysed by: heme ligase
7. β-hematin => hemozoin

The pathway described above is: hemoglobin degradation

Identifier: PWY-6423
